Organism: Staphylococcus epidermidis ATCC 12228
Source: RegPrecise 3
Regulator type: Transcription factor
Regulation mode: activator
Size: 7 genes in 2 operons
Method: comparative genomics reconstruction; positions are relative to the first gene's start codon

Regulated operons:
Operon arcA-arcB
  Site: ATGTGATAATCATCACGA at -76 (score 5.4)
  arcA (SE2217): arginine deiminase
  arcB (SE2216): ornithine carbamoyltransferase
Operon arcA2-arcD2-arcR2-arcB2-arcC
  Site: TTGTGAATTAAATCACAC at -76 (score 5.6)
  arcA2 (SE0106): arginine deiminase
  arcD2 (SE0105): arginine/ornithine antiporter
  arcR2 (SE0104): transcription regulator of arginine catabolism, Crp/Fnr family
  arcB2 (SE0103): ornithine carbamoyltransferase
  arcC (SE0102): carbamate kinase

Regulon: ArcR regulon
Biological process: Arginine degradation
Effector: Arginine
Regulator family: CRP
Regulator locus tag: SE2214, SE0104
Regulog: ArcR - Staphylococcaceae
